ZNF224 (zinc finger protein 224)
Homo sapiens, TRRUST v2

Content: regulatory links found by sentence-based text mining and checked by hand

Activated targets (1):
- VDR (vitamin D receptor): PMID 23362234

Repressed targets (1):
- ALDOA (aldolase, fructose-bisphosphate A): PMID 17900823
